Curated chemical-gene interactions, Comparative Toxicogenomics Database
Organism: Rattus norvegicus

Effects on cell and tissue processes:
- the compound results in increased positive regulation of cell death, in Skull, Osteoblasts, Cells, Cultured (PMID 26851681)

Compound: etofylline (MeSH C008749)
